# STX2
Organism: Homo sapiens
Identifier: P32856
Protein name: Syntaxin-2

Regulation collected from pathway and interaction resources:
- Binding partners, no direction known: SNAP23 [HINT, Lit-BM-17; PMID 10648404, 12651853, 12828989, 8663154, 9168999, 10820264]; STX4 [HuRI, IntAct; PMID 32296183]; VAMP2 [HINT, HuRI; PMID 12828989]; VAMP3 [HINT, HuRI, Lit-BM-17; PMID 12828989, 24373201]

Intercellular roles and location: ecm, intracellular, transmembrane, transmembrane predicted